Structures of schweinfurthin B and 3-deoxyschweinfurthin B (3dSB)
Pleiotropic Effects of a Schweinfurthin on Isoprenoid Homeostasis. Sarah A. Holstein, et al. Lipids. ;46(10):907-921. PMC4484234, Fig. 1

a Structures of schweinfurthin B and 3-deoxyschweinfurthin B (3dSB). b The isoprenoid biosynthetic pathway (IBP) and pharmacological inhibitors. Abbreviations: Lov lovastatin, ZA zoledronic acid, Zara zaragozic acid, DGBP digeranyl bisphosphonate

Candidate Homo sapiens genes, from OCR of the figure and alias matching: KLHL27, FDPS, RAP1A
